Protein: TET2 (tet methylcytosine dioxygenase 2)
Species: Homo sapiens
Database: PhosphoSitePlus regulatory sites
Protein type: EC 1.14.11.n2; Oxidoreductase; Tumor suppressor
UniProt: Q6N021

Modified sites with a known effect (8):
- S99 phosphorylation: GGIKRTVsEPSLSGL | function: molecular association, regulation; protein stabilization | process: carcinogenesis, inhibited; signaling pathway regulation | protein binding: 14-3-3 beta (induced); 14-3-3 theta (induced); 14-3-3 zeta (induced); 14-3-3 epsilon (induced); 14-3-3 eta (induced) | note: Glucose-AMPK-TET2-5hmc pathway | PMID 30022161; 31901078
- K110 acetylation: LSGLLQIkKLKQDQK | function: protein stabilization; molecular association, regulation; ubiquitination; methylation; enzymatic activity, induced | process: DNA repair, induced | protein binding: DNMT1 (induced) | other binding: DNA (induced) | note: inhibits ubiquitination, protects against abnormal DNA methylation | PMID 28107650
- K111 acetylation: SGLLQIKkLKQDQKA | function: protein stabilization; molecular association, regulation; ubiquitination; methylation; enzymatic activity, induced | process: DNA repair, induced | protein binding: DNMT1 (induced) | other binding: DNA (induced) | note: inhibits ubiquitination, protects against abnormal DNA methylation | PMID 28107650
- S1107 phosphorylation: VLNNFIEsPSKLLDT | function: protein stabilization; molecular association, regulation; ubiquitination; phosphorylation | process: signaling pathway regulation | protein binding: FBW1B (disrupted) | note: inhibits ubiquitination, regulates NF-kB phosphorylation and TNF/NF-kB signaling | PMID 38461173
- K1299 ubiquitylation: SMYYNGCkFARSKIP | domain Tet_JBP | function: molecular association, regulation; intracellular localization; enzymatic activity, induced | other binding: DNA (induced) | PMID 25557551
- Y1902 phosphorylation: TRISLVFyQHKSMNE | domain Tet_JBP | function: protein degradation; ubiquitination | process: cell cycle regulation; carcinogenesis, induced; cell growth, induced; apoptosis, inhibited; transcription, inhibited | PMID 33097695
- Y1939 phosphorylation: CEKYGPDyVPQKSHG | function: activity, induced; molecular association, regulation | process: cell differentiation, induced; signaling pathway regulation | protein binding: KLF1 (induced) | PMID 30944118
- Y1964 phosphorylation: HETSEPTyLRFIKSL | function: activity, induced; molecular association, regulation; phosphorylation | process: cell differentiation, induced; signaling pathway regulation | protein binding: KLF1 (induced) | PMID 30944118
